Pathway: D-ribose degradation
Organism: Yersinia pestis

Class: Carbohydrate metabolism

Sub-pathway: D-ribose 5-phosphate from beta-D-ribopyranose
Step 1 of 2: D-ribose pyranase, gene rbsD (YPO0007), UniProt Q7CLE5, EC 5.4.99.62
  beta-D-ribopyranose = beta-D-ribofuranose [RHEA:25432]
  Location: Cytoplasm
  Evidence for the pathway: by sequence model
